ModelSEED biochemistry: EC 3.1.14

2 reactions.

yeast ribonuclease (rxn17800): H2O + RNA-Holder <=> 3-Prime-Ribonucleoside-Monophosphates. EC 3.1.14.1; MetaCyc 3.1.14.1-RXN; not balanced as written (MI:C:-5/H:-8/O:-10/P:-2/R:-3|CI:1)
unnamed reaction (rxn45309): H2O + RNA-Holder <=> 3-Phosphomonucleotides. EC 3.1.14.1; MetaCyc 3.1.14.1-RXN; not balanced as written (MI:C:-5/H:-8/O:-10/P:-2/R:-3|CI:1)